Estradiol (part 25 of 36)
Homo sapiens, Comparative Toxicogenomics Database, MeSH D004958

- [Raloxifene Hydrochloride co-treated with Estradiol] results in increased expression of PGR mRNA (PMID 22476901)
- Raloxifene Hydrochloride inhibits the reaction [Estradiol results in increased expression of PGR mRNA] (PMID 21185374)
- [Resveratrol co-treated with pterostilbene] promotes the reaction [Estradiol results in increased expression of PGR mRNA] (PMID 27159275)
- Resveratrol inhibits the reaction [Estradiol results in increased expression of PGR mRNA] (PMID 11507064, 11813992)
- Resveratrol inhibits the reaction [Estradiol results in increased expression of PGR protein] (PMID 11507064, 11606380)
- Silver inhibits the reaction [Estradiol results in increased expression of PGR mRNA] (PMID 29074358)
- sodium arsenite inhibits the reaction [Estradiol results in increased expression of PGR mRNA] (PMID 25728338)
- sodium arsenite inhibits the reaction [Estradiol results in increased expression of PGR protein] (PMID 25728338)
- Tamoxifen inhibits the reaction [Estradiol results in increased expression of PGR mRNA] (PMID 19434490, 19797619, 20406620)
- Tetrachlorodibenzodioxin inhibits the reaction [Estradiol results in increased expression of PGR mRNA] (PMID 10822009, 11179685)
- [trichostatin A co-treated with Estradiol] results in decreased expression of PGR mRNA (PMID 22476901)
- trichostatin A inhibits the reaction [[Raloxifene Hydrochloride co-treated with Estradiol] results in increased expression of PGR mRNA] (PMID 22476901)
- U 0126 promotes the reaction [Tamoxifen inhibits the reaction [Estradiol results in increased expression of PGR mRNA]] (PMID 20406620)
- Valproic Acid promotes the reaction [Estradiol results in increased expression of PGR mRNA] (PMID 19772891)
- Vanadates promotes the reaction [Estradiol results in increased expression of PGR mRNA] (PMID 12746304)
- Vanadates promotes the reaction [Estradiol results in increased expression of PGR protein] (PMID 12746304)
- [Estradiol co-treated with Bucladesine co-treated with Medroxyprogesterone Acetate] results in increased expression of PGRMC2 mRNA (PMID 20823114)
- [Estradiol co-treated with Norethindrone Acetate] results in increased expression of PGS1 mRNA (PMID 22217510)
- [Estradiol co-treated with TGFB1 protein] results in increased expression of PHACTR1 mRNA (PMID 30165855)
- [Estradiol co-treated with Progesterone] results in increased expression of PHACTR3 mRNA (PMID 20660070)
- Estradiol inhibits the reaction [Fulvestrant results in decreased expression of PHB2 mRNA] (PMID 31646340)
- [Estradiol co-treated with Norethindrone Acetate] results in increased expression of PHC2 mRNA (PMID 22217510)
- [Estradiol co-treated with TGFB1 protein] results in increased expression of PHETA2 mRNA (PMID 30165855)
- [Estradiol co-treated with TGFB1 protein] results in decreased expression of PHGDH mRNA (PMID 30165855)
- [Estradiol co-treated with TGFB1 protein] results in decreased expression of PHKA1 mRNA (PMID 30165855)
- [Estradiol co-treated with Progesterone] results in decreased expression of PHLDA1 mRNA (PMID 20660070)
- [Estradiol co-treated with TGFB1 protein] results in increased expression of PHLDA1 mRNA (PMID 30165855)
- [Estradiol co-treated with TGFB1 protein] results in decreased expression of PHLDA2 mRNA (PMID 30165855)
- [Estradiol co-treated with TGFB1 protein] results in increased expression of PHLDB1 mRNA (PMID 30165855)
- [Estradiol co-treated with TGFB1 protein] results in decreased expression of PHLPP1 mRNA (PMID 30165855)
- [Estradiol co-treated with Progesterone] results in increased expression of PI15 mRNA (PMID 20660070)
- [Estradiol co-treated with Norethindrone Acetate] results in increased expression of PI3 mRNA (PMID 22217510)
- [Estradiol co-treated with TGFB1 protein] results in decreased expression of PI3 mRNA (PMID 30165855)
- [Estradiol co-treated with Progesterone] results in increased expression of PID1 mRNA (PMID 20660070)
- [Estradiol co-treated with TGFB1 protein] results in increased expression of PID1 mRNA (PMID 30165855)
- [Progesterone co-treated with Estradiol] results in increased expression of PID1 mRNA (PMID 17404688)
- [Estradiol co-treated with TGFB1 protein] results in increased expression of PIEZO1 mRNA (PMID 30165855)
- [Estradiol co-treated with Progesterone] results in decreased expression of PIEZO2 mRNA (PMID 20660070)
- [Estradiol co-treated with TGFB1 protein] results in decreased expression of PIK3C2B mRNA (PMID 30165855)
- [Estradiol co-treated with TGFB1 protein] results in increased expression of PIK3CD mRNA (PMID 30165855)
- [Estradiol co-treated with TGFB1 protein] results in increased expression of PIK3IP1 mRNA (PMID 30165855)
- [Estradiol co-treated with Tetrachlorodibenzodioxin] results in increased expression of PIK3R3 mRNA (PMID 19619570)
- [Estradiol co-treated with TGFB1 protein] results in decreased expression of PIK3R3 mRNA (PMID 30165855)
- [Estradiol co-treated with Progesterone] results in decreased expression of PIM1 mRNA (PMID 20660070)
- [Estradiol co-treated with TGFB1 protein] results in decreased expression of PIM3 mRNA (PMID 30165855)
- [Estradiol co-treated with TGFB1 protein] results in increased expression of PINK1 mRNA (PMID 30165855)
- [Estradiol co-treated with Progesterone] results in increased expression of PIP5K1B mRNA (PMID 20660070)
- [Estradiol co-treated with Tetrachlorodibenzodioxin] results in increased expression of PIP5K1B mRNA (PMID 19619570)
- [Estradiol co-treated with TGFB1 protein] results in decreased expression of PIR mRNA (PMID 30165855)
- [Estradiol co-treated with Tetrachlorodibenzodioxin] results in decreased expression of PISD mRNA (PMID 19619570)
- [Estradiol co-treated with Norethindrone Acetate] results in increased expression of PITPNA mRNA (PMID 22217510)
- [Estradiol co-treated with Bucladesine co-treated with Medroxyprogesterone Acetate] results in decreased expression of PITPNC1 mRNA (PMID 20823114)
- [Estradiol co-treated with TGFB1 protein] results in increased expression of PITPNM2 mRNA (PMID 30165855)
- [Estradiol co-treated with TGFB1 protein] results in increased expression of PIWIL2 mRNA (PMID 30165855)
- [Estradiol co-treated with Bucladesine co-treated with Medroxyprogesterone Acetate] results in increased expression of PKD2L1 mRNA (PMID 20823114)
- [Estradiol co-treated with Progesterone] results in increased expression of PKHD1L1 mRNA (PMID 20660070)
- [Progesterone co-treated with Estradiol] results in decreased expression of PKIA mRNA (PMID 17404688)
- 2-(2-amino-3-methoxyphenyl)-4H-1-benzopyran-4-one inhibits the reaction [Estradiol results in increased phosphorylation of and affects the localization of PKM protein] (PMID 32078667)
- Estradiol results in increased phosphorylation of and affects the localization of PKM protein (PMID 32078667)
- Fulvestrant inhibits the reaction [Estradiol results in increased phosphorylation of and affects the localization of PKM protein] (PMID 32078667)
- Fulvestrant inhibits the reaction [Glucose promotes the reaction [Estradiol results in increased phosphorylation of PKM protein]] (PMID 32078667)
- Glucose promotes the reaction [Estradiol results in increased phosphorylation of PKM protein] (PMID 32078667)
- TSC2 inhibits the reaction [Estradiol results in increased phosphorylation of PKM protein] (PMID 32078667)
- [Estradiol co-treated with TGFB1 protein] results in decreased expression of PKP2 mRNA (PMID 30165855)
- Raloxifene Hydrochloride promotes the reaction [Estradiol results in increased expression of PLA2G10 mRNA] (PMID 21185374)
- [Estradiol co-treated with TGFB1 protein] results in decreased expression of PLA2G4A mRNA (PMID 30165855)
- [Estradiol co-treated with TGFB1 protein] results in increased expression of PLA2G4C mRNA (PMID 30165855)
- [Estradiol co-treated with TGFB1 protein] results in decreased expression of PLA2G6 mRNA (PMID 30165855)
- [Estradiol co-treated with TGFB1 protein] results in increased expression of PLA2R1 mRNA (PMID 30165855)
- [Estradiol co-treated with TGFB1 protein] results in decreased expression of PLAAT3 mRNA (PMID 30165855)
- 2,3,7,8-tetrachlorodibenzofuran inhibits the reaction [Estradiol results in increased secretion of PLAT protein] (PMID 3119194)
- [Estradiol co-treated with Bucladesine co-treated with Medroxyprogesterone Acetate] results in increased expression of PLAT mRNA (PMID 20823114)
- [Estradiol co-treated with Norethindrone Acetate] results in decreased expression of PLAT protein (PMID 17393018)
- [Estradiol co-treated with Tetrachlorodibenzodioxin] results in decreased expression of PLAT mRNA (PMID 19619570)
- [Estradiol co-treated with TGFB1 protein] results in decreased expression of PLAT mRNA (PMID 30165855)
- Tetrachlorodibenzodioxin inhibits the reaction [Estradiol results in increased secretion of PLAT protein] (PMID 3119194)
- [Estradiol co-treated with Progesterone] results in decreased expression of PLAU mRNA (PMID 20660070)
- [Estradiol co-treated with TGFB1 protein] results in increased expression of PLAU mRNA (PMID 30165855)
- [Progesterone co-treated with Estradiol] results in decreased expression of PLAU mRNA (PMID 17404688)
- [Estradiol co-treated with Progesterone] results in decreased expression of PLAUR mRNA (PMID 20660070)
- [Estradiol co-treated with Tetrachlorodibenzodioxin] results in decreased expression of PLAUR mRNA (PMID 19619570)
- [Estradiol co-treated with TGFB1 protein] results in decreased expression of PLB1 mRNA (PMID 30165855)
- [Estradiol co-treated with Norethindrone Acetate] results in increased expression of PLBD1 mRNA (PMID 22217510)
- [Estradiol co-treated with TGFB1 protein] results in increased expression of PLCB4 mRNA (PMID 30165855)
- [Estradiol co-treated with TGFB1 protein] results in decreased expression of PLCD3 mRNA (PMID 30165855)
- [Estradiol co-treated with Progesterone] results in increased expression of PLCE1 mRNA (PMID 20660070)
- [Estradiol co-treated with Tetrachlorodibenzodioxin] results in decreased expression of PLD1 mRNA (PMID 19619570)
- [Estradiol co-treated with TGFB1 protein] results in increased expression of PLD5 mRNA (PMID 30165855)
- [Estradiol co-treated with TGFB1 protein] results in decreased expression of PLD6 mRNA (PMID 30165855)
- [Estradiol co-treated with TGFB1 protein] results in increased expression of PLEK2 mRNA (PMID 30165855)
- [Progesterone co-treated with Estradiol] results in decreased expression of PLEK2 mRNA (PMID 17404688)
- [Estradiol co-treated with TGFB1 protein] results in decreased expression of PLEKHA4 mRNA (PMID 30165855)
- [Estradiol co-treated with TGFB1 protein] results in decreased expression of PLEKHA6 mRNA (PMID 30165855)
- [Estradiol co-treated with TGFB1 protein] results in decreased expression of PLEKHA7 mRNA (PMID 30165855)
- [Estradiol co-treated with TGFB1 protein] results in decreased expression of PLEKHB1 mRNA (PMID 30165855)
- [Estradiol co-treated with TGFB1 protein] results in decreased expression of PLEKHF1 mRNA (PMID 30165855)
- [Estradiol co-treated with Bucladesine co-treated with Medroxyprogesterone Acetate] results in increased expression of PLEKHG3 mRNA (PMID 20823114)
- [Estradiol co-treated with TGFB1 protein] results in decreased expression of PLEKHG6 mRNA (PMID 30165855)
- [Estradiol co-treated with TGFB1 protein] results in decreased expression of PLEKHH3 mRNA (PMID 30165855)
- [Estradiol co-treated with TGFB1 protein] results in increased expression of PLEKHN1 mRNA (PMID 30165855)
- [Estradiol co-treated with Progesterone] results in decreased expression of PLEKHO1 mRNA (PMID 20660070)
- [Estradiol co-treated with TGFB1 protein] results in increased expression of PLEKHO1 mRNA (PMID 30165855)
- [Raloxifene Hydrochloride co-treated with Estradiol] results in increased expression of PLEKHS1 mRNA (PMID 21185374)
- [Estradiol co-treated with Norethindrone Acetate] results in increased expression of PLIN3 mRNA (PMID 22217510)
- [Estradiol co-treated with TGFB1 protein] results in decreased expression of PLIN4 mRNA (PMID 30165855)
- [Estradiol co-treated with TGFB1 protein] results in decreased expression of PLIN5 mRNA (PMID 30165855)
- Fulvestrant inhibits the reaction [Estradiol results in increased expression of PLK1 protein] (PMID 20208560)
- Tamoxifen inhibits the reaction [Estradiol results in increased expression of PLK1 protein] (PMID 20208560)
- [Estradiol co-treated with Progesterone] results in decreased expression of PLK2 mRNA (PMID 20660070)
- [Estradiol co-treated with TGFB1 protein] results in increased expression of PLK3 mRNA (PMID 30165855)
- [Estradiol co-treated with Progesterone] results in increased expression of PLLP mRNA (PMID 20660070)
- [Estradiol co-treated with TGFB1 protein] results in increased expression of PLOD2 mRNA (PMID 30165855)
- [Estradiol co-treated with Tetrachlorodibenzodioxin] results in decreased expression of PLPP3 mRNA (PMID 19619570)
- [Estradiol co-treated with TGFB1 protein] results in decreased expression of PLPP3 mRNA (PMID 30165855)
- [Estradiol co-treated with TGFB1 protein] results in decreased expression of PLS1 mRNA (PMID 30165855)
- [Estradiol co-treated with Bucladesine co-treated with Medroxyprogesterone Acetate] results in decreased expression of PLS3 mRNA (PMID 20823114)
- [Estradiol co-treated with Tetrachlorodibenzodioxin] results in increased expression of PLSCR1 mRNA (PMID 19619570)
- [Estradiol co-treated with Progesterone] results in increased expression of PLSCR4 mRNA (PMID 20660070)
- [Estradiol co-treated with TGFB1 protein] results in increased expression of PLXNA2 mRNA (PMID 30165855)
- [Estradiol co-treated with TGFB1 protein] results in increased expression of PLXNA4 mRNA (PMID 30165855)
- [Estradiol co-treated with TGFB1 protein] results in increased expression of PLXND1 mRNA (PMID 30165855)
- [Estradiol co-treated with Progesterone] results in decreased expression of PMAIP1 mRNA (PMID 20660070)
- [Estradiol co-treated with Tetrachlorodibenzodioxin] results in decreased expression of PMAIP1 mRNA (PMID 19619570)
- [Estradiol co-treated with Progesterone] results in decreased expression of PMEPA1 mRNA (PMID 20660070)
- [Estradiol co-treated with TGFB1 protein] results in increased expression of PMEPA1 mRNA (PMID 30165855)
- [Estradiol co-treated with Tetrachlorodibenzodioxin] results in increased expression of PMP22 mRNA (PMID 19619570)
- Raloxifene Hydrochloride inhibits the reaction [Estradiol results in decreased expression of PMP22 mRNA] (PMID 21185374)
- [Estradiol co-treated with TGFB1 protein] results in decreased expression of PNMA2 mRNA (PMID 30165855)
- [Estradiol co-treated with Progesterone] results in decreased expression of PNMA8A mRNA (PMID 20660070)
- [Estradiol co-treated with Progesterone] results in decreased expression of PNRC2 mRNA (PMID 21453500)
- [Estradiol co-treated with TGFB1 protein] results in increased expression of PODNL1 mRNA (PMID 30165855)
- [Estradiol co-treated with TGFB1 protein] results in increased expression of PODXL mRNA (PMID 30165855)
- [Estradiol co-treated with TGFB1 protein] results in decreased expression of POF1B mRNA (PMID 30165855)
- [Estradiol co-treated with TGFB1 protein] results in increased expression of POLM mRNA (PMID 30165855)
- [Progesterone co-treated with Estradiol] results in decreased expression of POLR2J mRNA (PMID 17404688)
- [Estradiol co-treated with TGFB1 protein] results in increased expression of POPDC1 mRNA (PMID 30165855)
- [Estradiol co-treated with Progesterone] results in decreased expression of PORCN mRNA (PMID 20660070)
- [Estradiol co-treated with TGFB1 protein] results in increased expression of PORCN mRNA (PMID 30165855)
- [Estradiol co-treated with TGFB1 protein] results in increased expression of POU2F2 mRNA (PMID 30165855)
- [Estradiol co-treated with TGFB1 protein] results in decreased expression of POU2F3 mRNA (PMID 30165855)
- [Arsenic co-treated with Estradiol] results in increased expression of POU5F1 mRNA (PMID 33047385)
- Fulvestrant inhibits the reaction [Estradiol results in increased expression of POU5F1 mRNA] (PMID 22132214)
- Melatonin inhibits the reaction [Estradiol results in increased expression of POU5F1 mRNA] (PMID 27551335)
- Melatonin inhibits the reaction [Estradiol results in increased expression of POU5F1 protein] (PMID 27551335)
- [Progesterone co-treated with Estradiol] results in increased expression of POU5F1 mRNA (PMID 17404688)
- Benzo(a)pyrene inhibits the reaction [Estradiol inhibits the reaction [Oleic Acid results in decreased expression of PPARA mRNA]] (PMID 31730885)
- Benzo(a)pyrene inhibits the reaction [Estradiol inhibits the reaction [Oleic Acid results in decreased expression of PPARA protein]] (PMID 31730885)
- Estradiol inhibits the reaction [Oleic Acid results in decreased expression of PPARA mRNA] (PMID 31730885)
- Estradiol inhibits the reaction [Oleic Acid results in decreased expression of PPARA protein] (PMID 31730885)
- [Estradiol co-treated with Tetrachlorodibenzodioxin] results in increased expression of PPARG mRNA (PMID 19619570)
- [Estradiol co-treated with TGFB1 protein] results in decreased expression of PPARGC1A mRNA (PMID 30165855)
- [Progesterone co-treated with Estradiol] results in increased expression of PPARGC1A mRNA (PMID 17404688)
- [Estradiol co-treated with TGFB1 protein] results in increased expression of PPFIA3 mRNA (PMID 30165855)
- [Estradiol co-treated with TGFB1 protein] results in decreased expression of PPFIBP2 mRNA (PMID 30165855)
- [Progesterone co-treated with Estradiol] results in decreased expression of PPFIBP2 mRNA (PMID 17404688)
- [Estradiol co-treated with Bucladesine co-treated with Medroxyprogesterone Acetate] results in decreased expression of PPIA mRNA (PMID 20823114)
- [Estradiol co-treated with Bucladesine co-treated with Medroxyprogesterone Acetate] results in decreased expression of PPIAL4A mRNA (PMID 20823114)
- [Estradiol co-treated with TGFB1 protein] results in decreased expression of PPL mRNA (PMID 30165855)
- [Estradiol co-treated with Tetrachlorodibenzodioxin] results in decreased expression of PPM1E mRNA (PMID 19619570)
- [Estradiol co-treated with TGFB1 protein] results in decreased expression of PPM1H mRNA (PMID 30165855)
- [Estradiol co-treated with Norethindrone Acetate] results in increased expression of PPM1M mRNA (PMID 22217510)
- [Estradiol co-treated with Progesterone] results in decreased expression of PPP1R14A mRNA (PMID 20660070)
- [Estradiol co-treated with Progesterone] results in increased expression of PPP1R14C mRNA (PMID 20660070)
- [Estradiol co-treated with TGFB1 protein] results in decreased expression of PPP1R16B mRNA (PMID 30165855)
- [Progesterone co-treated with Estradiol] results in decreased expression of PPP1R16B mRNA (PMID 17404688)
- [Estradiol co-treated with TGFB1 protein] results in increased expression of PPP1R18 mRNA (PMID 30165855)
- [Estradiol co-treated with Tetrachlorodibenzodioxin] results in increased expression of PPP1R2 mRNA (PMID 19619570)
- [Estradiol co-treated with Norethindrone Acetate] results in increased expression of PPP1R3B mRNA (PMID 22217510)
- [Estradiol co-treated with Tetrachlorodibenzodioxin] results in increased expression of PPP1R3C mRNA (PMID 19619570)
- [Estradiol co-treated with TGFB1 protein] results in increased expression of PPP1R3C mRNA (PMID 30165855)
- [Estradiol co-treated with TGFB1 protein] results in decreased expression of PPP1R9A mRNA (PMID 30165855)
- [Estradiol co-treated with TGFB1 protein] results in increased expression of PPP2R2C mRNA (PMID 30165855)
- [bisphenol F co-treated with Estradiol] results in decreased expression of PPP3CB protein (PMID 34023961)
- AG 1879 inhibits the reaction [Estradiol results in increased expression of PR mRNA] (PMID 25616260)
- [Estradiol co-treated with Progesterone] results in decreased expression of PRAG1 mRNA (PMID 20660070)
- [Progesterone co-treated with Estradiol] results in decreased expression of PRAME mRNA (PMID 17404688)
- [Estradiol co-treated with TGFB1 protein] results in increased expression of PRDM8 mRNA (PMID 30165855)
- [Estradiol co-treated with TGFB1 protein] results in decreased expression of PRICKLE1 mRNA (PMID 30165855)
- [Estradiol co-treated with TGFB1 protein] results in increased expression of PRICKLE2 mRNA (PMID 30165855)
- [Estradiol co-treated with TGFB1 protein] results in decreased expression of PRKAA2 mRNA (PMID 30165855)
- [Estradiol co-treated with TGFB1 protein] results in increased expression of PRKACB mRNA (PMID 30165855)
- [Estradiol co-treated with Tetrachlorodibenzodioxin] results in decreased expression of PRKAR2B mRNA (PMID 19619570)
- [Estradiol co-treated with Tetrachlorodibenzodioxin] results in decreased expression of PRKCA mRNA (PMID 19619570)
- RICTOR mutant form inhibits the reaction [Estradiol results in increased phosphorylation of PRKCA protein] (PMID 23000059)
- Sirolimus inhibits the reaction [Estradiol results in increased phosphorylation of PRKCA protein] (PMID 23000059)
- [Estradiol co-treated with TGFB1 protein] results in decreased expression of PRKCD mRNA (PMID 30165855)
- [Estradiol co-treated with TGFB1 protein] results in decreased expression of PRKCE mRNA (PMID 30165855)
- [Estradiol co-treated with TGFB1 protein] results in decreased expression of PRKCH mRNA (PMID 30165855)
- [Estradiol co-treated with Progesterone] results in increased expression of PRKCQ mRNA (PMID 20660070)
- [Estradiol co-treated with Norethindrone Acetate] results in increased expression of PRKDC mRNA (PMID 22217510)
- [Progesterone co-treated with Estradiol] results in increased expression of PRKX mRNA (PMID 17404688)
- Cannabidiol inhibits the reaction [[Medroxyprogesterone Acetate co-treated with Estradiol co-treated with Colforsin] results in increased expression of PRL mRNA] (PMID 31154070)
- Cannabidiol inhibits the reaction [[Medroxyprogesterone Acetate co-treated with Estradiol co-treated with Colforsin] results in increased secretion of PRL protein] (PMID 31154070)
- Cannabinol inhibits the reaction [[Medroxyprogesterone Acetate co-treated with Estradiol co-treated with Colforsin] results in increased expression of PRL mRNA] (PMID 31154070)
- Cannabinol inhibits the reaction [[Medroxyprogesterone Acetate co-treated with Estradiol co-treated with Colforsin] results in increased secretion of PRL protein] (PMID 31154070)
- Clomiphene inhibits the reaction [Estradiol results in increased secretion of PRL protein] (PMID 17054466)
- [Cyclic AMP co-treated with Estradiol co-treated with Progesterone] results in increased expression of PRL mRNA (PMID 32446389)
- Dinoprostone promotes the reaction [[Estradiol co-treated with Medroxyprogesterone Acetate] results in increased expression of PRL mRNA] (PMID 7506205)
- Dronabinol inhibits the reaction [[Medroxyprogesterone Acetate co-treated with Estradiol co-treated with Colforsin] results in increased expression of PRL mRNA] (PMID 31154070)
- Dronabinol inhibits the reaction [[Medroxyprogesterone Acetate co-treated with Estradiol co-treated with Colforsin] results in increased secretion of PRL protein] (PMID 31154070)
- [Estradiol co-treated with Bucladesine co-treated with Medroxyprogesterone Acetate co-treated with Azacitidine] results in increased expression of PRL mRNA (PMID 20823114)
- [Estradiol co-treated with Bucladesine co-treated with Medroxyprogesterone Acetate co-treated with Azacitidine] results in increased expression of PRL protein (PMID 20823114)
- [Estradiol co-treated with Bucladesine co-treated with Medroxyprogesterone Acetate] results in increased expression of PRL mRNA (PMID 20823114)
- [Estradiol co-treated with Bucladesine co-treated with Medroxyprogesterone Acetate] results in increased expression of PRL protein (PMID 20823114)
- [Estradiol co-treated with Medroxyprogesterone Acetate] results in increased expression of PRL mRNA (PMID 7506205)
- [Estradiol co-treated with Progesterone] results in increased expression of PRL mRNA (PMID 22064387)
- [Estradiol co-treated with Progesterone] results in increased secretion of PRL protein (PMID 20074812)
- [Fulvestrant co-treated with Estradiol] results in increased secretion of PRL protein (PMID 15950373)
- ICI 164384 inhibits the reaction [Estradiol results in increased expression of PRL mRNA] (PMID 8968093)
- [Medroxyprogesterone Acetate co-treated with Estradiol co-treated with Colforsin] results in increased expression of PRL mRNA (PMID 31154070)
- [Medroxyprogesterone Acetate co-treated with Estradiol co-treated with Colforsin] results in increased secretion of PRL protein (PMID 31154070)
- PRL promoter mutant form affects the reaction [[Progesterone co-treated with Estradiol] results in increased expression of PRL mRNA] (PMID 17187171, 17187171)
- PRL protein results in decreased abundance of Estradiol (PMID 12650681)
- PRL protein results in increased abundance of Estradiol (PMID 2943108)
- [Progesterone co-treated with Estradiol] results in increased expression of PRL mRNA (PMID 17187171)
- Raloxifene Hydrochloride inhibits the reaction [Estradiol results in increased secretion of PRL protein] (PMID 17054466)
- Rimonabant inhibits the reaction [Dronabinol inhibits the reaction [[Medroxyprogesterone Acetate co-treated with Estradiol co-treated with Colforsin] results in increased expression of PRL mRNA]] (PMID 31154070)
- [Estradiol co-treated with Progesterone] results in decreased expression of PRLR mRNA (PMID 20660070)
- [Progesterone co-treated with Estradiol] affects the expression of PRMT7 mRNA (PMID 17404688)
- [Estradiol co-treated with TGFB1 protein] results in increased expression of PROC mRNA (PMID 30165855)
- [Estradiol co-treated with Tetrachlorodibenzodioxin] results in decreased expression of PROCR mRNA (PMID 19619570)
- [Estradiol co-treated with TGFB1 protein] results in decreased expression of PRODH mRNA (PMID 30165855)
- [Estradiol co-treated with TGFB1 protein] results in decreased expression of PROM2 mRNA (PMID 30165855)
- [Estradiol co-treated with Tetrachlorodibenzodioxin] results in decreased expression of PROS1 mRNA (PMID 19619570)
- [Estradiol co-treated with TGFB1 protein] results in decreased expression of PROS1 mRNA (PMID 30165855)
- [Estradiol co-treated with Tetrachlorodibenzodioxin] results in increased expression of PRPS1 mRNA (PMID 19619570)
- [Estradiol co-treated with TGFB1 protein] results in decreased expression of PRR15 mRNA (PMID 30165855)
- [Estradiol co-treated with Progesterone] results in increased expression of PRR15L mRNA (PMID 20660070)
- [Estradiol co-treated with TGFB1 protein] results in decreased expression of PRR15L mRNA (PMID 30165855)
- [Estradiol co-treated with TGFB1 protein] results in decreased expression of PRR36 mRNA (PMID 30165855)
- [Estradiol co-treated with TGFB1 protein] results in increased expression of PRR4 mRNA (PMID 30165855)
- [Estradiol co-treated with TGFB1 protein] results in increased expression of PRR5L mRNA (PMID 30165855)
- [Estradiol co-treated with TGFB1 protein] results in decreased expression of PRRG4 mRNA (PMID 30165855)
- [Estradiol co-treated with TGFB1 protein] results in decreased expression of PRRT3 mRNA (PMID 30165855)
- [Estradiol co-treated with Bucladesine co-treated with Medroxyprogesterone Acetate] results in decreased expression of PRSS12 mRNA (PMID 20823114)
- [Estradiol co-treated with TGFB1 protein] results in decreased expression of PRSS16 mRNA (PMID 30165855)
- [Estradiol co-treated with TGFB1 protein] results in decreased expression of PRSS22 mRNA (PMID 30165855)
- [Estradiol co-treated with Tetrachlorodibenzodioxin] results in decreased expression of PRSS23 mRNA (PMID 19619570)
- [Estradiol co-treated with TGFB1 protein] results in increased expression of PRSS23 mRNA (PMID 30165855)
- methoxyacetic acid inhibits the reaction [Estradiol results in increased expression of PRSS23 mRNA] (PMID 20049119)
- [Estradiol co-treated with TGFB1 protein] results in decreased expression of PRSS8 mRNA (PMID 30165855)
- [Progesterone co-treated with Estradiol] results in increased expression of PRUNE2 mRNA (PMID 17404688)
- [Estradiol co-treated with TGFB1 protein] results in decreased expression of PSAPL1 mRNA (PMID 30165855)
- [Estradiol co-treated with Progesterone] results in increased expression of PSAT1 mRNA (PMID 20660070)
- [Estradiol co-treated with TGFB1 protein] results in decreased expression of PSAT1 mRNA (PMID 30165855)
- [Estradiol co-treated with Tetrachlorodibenzodioxin] results in increased expression of PSCA mRNA (PMID 19619570)
- [Estradiol co-treated with TGFB1 protein] results in decreased expression of PSCA mRNA (PMID 30165855)
- [Estradiol co-treated with TGFB1 protein] results in increased expression of PSD mRNA (PMID 30165855)
- [Estradiol co-treated with Progesterone] results in decreased expression of PSD3 mRNA (PMID 20660070)
- [Estradiol co-treated with TGFB1 protein] results in increased expression of PSD4 mRNA (PMID 30165855)
- [Estradiol co-treated with TGFB1 protein] results in decreased expression of PSMB10 mRNA (PMID 30165855)
- [Estradiol co-treated with Tetrachlorodibenzodioxin] results in decreased expression of PSMB8 mRNA (PMID 19619570)
- [Estradiol co-treated with TGFB1 protein] results in decreased expression of PSMB8 mRNA (PMID 30165855)
- [Estradiol co-treated with Tetrachlorodibenzodioxin] results in decreased expression of PSMB9 mRNA (PMID 19619570)
- [Estradiol co-treated with TGFB1 protein] results in decreased expression of PSMB9 mRNA (PMID 30165855)
- [Estradiol co-treated with TGFB1 protein] results in increased expression of PSMD2 mRNA (PMID 30165855)
- [Estradiol co-treated with TGFB1 protein] results in decreased expression of PSME1 mRNA (PMID 30165855)
